N-terminal L-serine N(alpha)-acetyltransferase NatD
Rhea reaction RHEA:50600

Enzyme classification: EC 2.3.1.257, N-terminal L-serine N(alpha)-acetyltransferase NatD
Equation: N-terminal L-seryl-[histone H2A] + acetyl-CoA = N-terminal N(alpha)-acetyl-L-seryl-[histone H2A] + CoA + H(+)
Left side:
- N-terminal L-seryl-[histone H2A]: GENERIC:12742; reactive part N-terminal L-serine residue (CHEBI:64738)
- acetyl-CoA [acetyl-CoA(4−)]: CHEBI:57288; formula C23H34N7O17P3S, charge -4; SMILES CC(=O)SCCNC(=O)CCNC(=O)[C@H](O)C(C)(C)COP(=O)([O-])OP(=O)([O-])OC[C@H]1O[C@@H](n2cnc3c(N)ncnc32)[C@H](O)[C@@H]1OP(=O)([O-])[O-]
Right side:
- N-terminal N(alpha)-acetyl-L-seryl-[histone H2A]: GENERIC:12744; reactive part N-terminal N(alpha)-acetyl-L-serine residue (CHEBI:83690)
- CoA [coenzyme A(4−)]: CHEBI:57287; formula C21H32N7O16P3S, charge -4; SMILES CC(C)(COP(=O)([O-])OP(=O)([O-])OC[C@H]1O[C@@H](n2cnc3c(N)ncnc32)[C@H](O)[C@@H]1OP(=O)([O-])[O-])[C@@H](O)C(=O)NCCC(=O)NCCS
- H(+) [hydron]: CHEBI:15378; formula H, charge 1; SMILES [H+]
Reaction SMILES (left to right): *C(=O)[C@@H]([NH3+])CO.CC(=O)SCCNC(=O)CCNC(=O)[C@H](O)C(C)(C)COP(=O)([O-])OP(=O)([O-])OC[C@H]1O[C@@H](N2C=NC3=C2N=CN=C3N)[C@H](O)[C@@H]1OP(=O)([O-])[O-]>>*C(=O)[C@H](CO)NC(C)=O.CC(C)(COP(=O)([O-])OP(=O)([O-])OC[C@H]1O[C@@H](N2C=NC3=C2N=CN=C3N)[C@H](O)[C@@H]1OP(=O)([O-])[O-])[C@@H](O)C(=O)NCCC(=O)NCCS.[H+]
Status: approved, chemically balanced.
Gene Ontology function: GO:1990189 protein N-terminal-serine acetyltransferase activity
Cross-references: MetaCyc RXN-17865
Specific form of: N-terminal L-seryl-[protein] + acetyl-CoA = N-terminal N(alpha)-acetyl-L-seryl-[protein] + CoA + H(+) (RHEA:50504)

Enzymes curated in Swiss-Prot (6 proteins, 6 organisms):
- Homo sapiens (Human): NAA40, N-alpha-acetyltransferase 40 (Q86UY6; experimental; PMID:21935442, PMID:25619998)
- Danio rerio (Zebrafish) (Brachydanio rerio): naa40, N-alpha-acetyltransferase 40 (Q568K5; by similarity)
- Mus musculus (Mouse): Naa40, N-alpha-acetyltransferase 40 (Q8VE10; by similarity)
- Saccharomyces cerevisiae (strain ATCC 204508 / S288c) (Baker's yeast): NAT4, N-alpha-acetyltransferase 40 (Q04751; curator inference; PMID:12915400)
- Schizosaccharomyces pombe (strain 972 / ATCC 24843) (Fission yeast): naa40, N-alpha-acetyltransferase 40 (Q9USH6; by similarity)
- Xenopus laevis (African clawed frog): naa40, N-alpha-acetyltransferase 40 (Q6NUH2; by similarity)

Literature: PMID:21935442, PMID:12915400, PMID:25619998, PMID:19332560
